An enzyme

## Reaction
D-arabinose + NAD(P)+ = D-arabinono-1,4-lactone + NAD(P)H + H+

## Reactions in KEGG
D-Arabinose + NAD+ <=> D-Arabinono-1,4-lactone + NADH + H+ (R01574)
D-Arabinose + NADP+ <=> D-Arabinono-1,4-lactone + NADPH + H+ (R01575)

## Substrates
D-arabinose; NAD+; NADP+

## Products
D-arabinono-1,4-lactone; NADH; NADPH; H+

## Pathways
Ascorbate and aldarate metabolism (map00053)
Metabolic pathways (map01100)

The enzyme described above: D-arabinose 1-dehydrogenase [NAD(P)+]
EC 1.1.1.117
Class: Oxidoreductases > Acting on the CH-OH group of donors > With NAD+ or NADP+ as acceptor
Systematic name: D-arabinose:NAD(P)+ 1-oxidoreductase
Also called: D-arabinose 1-dehydrogenase [NAD(P)]

## Comment
Also acts on L-galactose, 6-deoxy- and 3,6-dideoxy-L-galactose.

## Orthologs
D-arabinose 1-dehydrogenase (ARA1, K00063): budding yeast ARA1

## History
EC 1.1.1.117 created 1972

## References
Cline AL and Hu AS. The isolation of three sugar dehydrogenases from a psuedomonad. J Biol Chem 240:4488-92 (1965) PMID:5845847
Cline AL and Hu AS. Enzymatic characterization and comparison of three sugar dehydrogenases from a pseudomonad. J Biol Chem 240:4493-7 (1965) PMID:5845848
Cline AL and Hu AS. Some physical properties of three sugar dehydrogenases from a pseudomonad. J Biol Chem 240:4498-502 (1965) PMID:5845849
